Class F (Frizzled)
Organism: Homo sapiens
Source: GPCRdb, gpcr class

Members (11):
FZD1, FZD10, FZD2, FZD3, FZD4, FZD5, FZD6, FZD7, FZD8, FZD9, SMO